Caption: ICE-CBF-COR signaling pathway plays a vital role in wheat. Cold stress alters the fluidity of plasma membrane and activates protein kinases. Furthermore, kinases positively regulate cold tolerance in wheat by phosphorylating TaICE proteins, including TaICE41, TaICE87. TaICE directly binds to the promoters of TaCBFs to regulate its expression. Additionally, TaCBFs bind to the CRT/DRE sequence in the promoters of TaCOR genes, such as Wrab15, Wrab17, Wrab18, Wrab19, WCS19, WCS120, Wcor14, and Wcor15, for their transcription activation in response to cold stress.
Paper: Genetic Mechanisms of Cold Signaling in Wheat (Triticum aestivum L.). Qiangbo Liu, et al. Life (Basel). 2022 May;12(5):700. PMC9147279, F1
Pathway figure: Genetic Mechanisms of Cold Signaling in Wheat (Triticum aestivum L.)
